SLC22A5 (Homo sapiens): relations recorded in Comparative Toxicogenomics Database
Gene-to-gene relations here were derived automatically, often by joining two papers through a shared chemical. They need not mean that one gene acts on the other.

SLC22A5 catalyses a step that precedes the step catalysed by ABCB1 [PMID 8917702, 15112361, 15967469, 16936711, 17483874, 17526808 and 9 more]; ABCB5 [PMID 15899824, 37453608]; ABCC1 [PMID 20350534, 24161697, 37453608]; ABCG2 [PMID 17938326, 27816545, 37453608]; AKR1A1 [PMID 18276838, 37453608]; ATP7A [PMID 17510416, 37453608]; CIAPIN1 [PMID 18389626, 37453608]; KEAP1 [PMID 25841332, 37453608]; POLR1H [PMID 14726695, 37453608]; PPP1R1B [PMID 17470401, 37453608]; RALBP1 [PMID 15386349, 37453608]; RUNX3 [PMID 15756676, 37453608]; SLC22A16 [PMID 15963465, 37453608]; TP53 [PMID 31976328, 37453608].
SLC22A5 changes the state of ABCC1 [PMID 15880572, 37453608]; ALB [PMID 16211657, 17378599, 37453608]; ALOX5 [PMID 7577949, 21256917]; ANAPC2 [PMID 21903591, 37453608]; APP [PMID 12644265, 15486076, 16826461, 16928358, 18762717, 18981167 and 6 more]; AR [PMID 25752796, 37453608]; ATM [PMID 22832221, 37453608]; BAX [PMID 15131059, 37453608]; BID [PMID 12644265, 15486076, 15505089, 15571967, 15799720, 15868924 and 25 more]; BIRC3 [PMID 15899819, 37453608]; BIRC5 [PMID 17124180, 37453608]; BRCA1 [PMID 22832221, 37453608]; CARM1 [PMID 19351845, 37453608]; CASP2 [PMID 14757846, 37453608]; CASP3 [PMID 11779855, 12644265, 15486076, 15555623, 15557793, 15703961 and 99 more]; CASP7 [PMID 16024631, 17653088, 26208482, 37453608]; CASP8 [PMID 12107157, 15703961, 15897917, 15981920, 16024631, 16868541 and 11 more]; CASP9 [PMID 15555623, 15557793, 16024631, 16311509, 16364925, 16687611 and 15 more]; CCAR1 [PMID 21903591, 30769864, 37453608]; CCNA2 [PMID 16537896, 37453608]; CCNB1 [PMID 16537896, 37453608]; CCNE1 [PMID 25124555, 37453608]; CDK1 [PMID 16537896, 37453608]; CDKN1A [PMID 18269916, 19351845, 26025680, 37453608]; CFTR [PMID 17762173, 37453608].
SLC22A5 changes the state of CHEK1 [PMID 17991895, 37453608]; CREBBP [PMID 19351845, 37453608]; CYCS [PMID 15917298, 23300809, 37453608]; DNMT1 [PMID 17065238, 17124180, 17991895, 37453608]; DUT [PMID 19015155, 34252480]; E2F1 [PMID 25124555, 37453608]; EHMT2 [PMID 17124180, 37453608]; EIF2AK2 [PMID 29486283, 37453608]; EIF2S1 [PMID 29486283, 37453608]; ESR1 [PMID 19351845, 25752796, 37453608]; ESR2 [PMID 25752796, 37453608]; F2 [PMID 21865289, 37453608]; FADD [PMID 17970047, 37453608]; FAS [PMID 17970047, 37453608]; FTL [PMID 12644586, 37453608]; FTMT [PMID 12644586, 37453608]; GATA1 [PMID 14623254, 37453608]; GSTP1 [PMID 14623254, 37453608]; H2AX [PMID 30769864, 37453608]; HDAC1 [PMID 17124180, 37453608]; HDAC2 [PMID 25124555, 37453608]; HIF1A [PMID 19714248, 37453608]; HIPK2 [PMID 19714248, 37453608]; HMGB1 [PMID 27807322, 37453608]; JUN [PMID 15880572, 19351845, 37453608].
SLC22A5 changes the state of KDM8 [PMID 26025680, 37453608]; LMNA [PMID 18840609, 37453608]; MDM2 [PMID 19351845, 37453608]; MSI1 [PMID 29486283, 37453608]; NCOA2 [PMID 27773686, 37453608]; NFKB1 [PMID 15555623, 37453608]; NOLC1 [PMID 17129415, 37453608]; NR1H4 [PMID 27773686, 37453608]; PARP1 [PMID 10704466, 10766178, 15555623, 15557793, 15585644, 15870702 and 47 more]; PCNA [PMID 16537896, 37453608]; PGR [PMID 25752796, 34252480, 37453608]; PRKCD [PMID 15917298, 19662097, 37453608]; PTK2 [PMID 10697531, 10766178, 11502879, 11779855, 12379319, 12628736 and 114 more]; RB1 [PMID 16537896, 37453608]; RBBP8 [PMID 22832221, 37453608]; RBL2 [PMID 16537896, 37453608]; RELA [PMID 15555623, 15899819, 18269916, 37453608]; RELN [PMID 17065238, 37453608]; RRM2B [PMID 26025680, 37453608]; SP1 [PMID 17124180, 19015155, 19351845, 22293659, 34252480, 37453608]; TF [PMID 37453608]; THBS1 [PMID 16962673, 37453608]; THRA [PMID 25752796, 37453608]; THRB [PMID 25752796, 37453608]; TNF [PMID 14965870, 21256917].
SLC22A5 changes the state of TNFRSF10B [PMID 19714248, 37453608]; TOP2A [PMID 22293659, 37453608]; TP53 [PMID 15141020, 17124180, 18775851, 19015155, 19351845, 22010212 and 4 more]; TP73 [PMID 25124555, 37453608].
SLC22A5 controls production of doxorubicin [PMID 37453608].
SLC22A5 has its state changed by BBOX1 [PMID 19539806, 21439360]; SLC22A4 [PMID 19539806, 21256917, 33007874].
SLC22A5 is affected by (+)-catechin [PMID 24763279]; 17beta-estradiol [PMID 15223131, 23019147, 31614463]; 2,3,7,8-tetrachlorodibenzodioxine [PMID 21570461, 22574217]; 5-aza-2'-deoxycytidine [PMID 28597291]; Arsenic [PMID 30746931]; CAR(3:0(Me2)) [PMID 19539806]; CGP 52608 [PMID 28238834]; Carnitine [PMID 16283381, 19539806, 30465787, 37453608]; Grepafloxacin [PMID 16928358]; Rosiglitazone [PMID 21515302, 25572481]; Verapamil [PMID 15486076]; afimoxifene [PMID 21233418]; all-trans-retinoic acid [PMID 21934132]; amiodarone [PMID 21641380]; aristolochic acid A [PMID 33212167]; atorvastatin [PMID 21641380]; cadmium atom [PMID 35301059]; carbamazepine [PMID 17112801]; choline [PMID 16928358]; cisplatin [PMID 19736245, 27392435]; clozapine [PMID 30465787]; cyclosporin A [PMID 20106945]; doxorubicin [PMID 16283381, 20470772, 29803840]; enilconazole [PMID 36150497]; estrogen [PMID 21233418].
SLC22A5 is affected by ethyl methanesulfonate [PMID 23649840]; genistein [PMID 23019147]; glycine betaine [PMID 16928358]; ipratropium [PMID 21641380]; lidocaine [PMID 21641380]; metformin [PMID 37453608]; nifedipine [PMID 21641380]; ofloxacin [PMID 16928358]; olanzapine [PMID 31437515]; ozone [PMID 35430440]; progesterone [PMID 21540246]; propranolol [PMID 21641380]; quercetin [PMID 21632981]; quetiapine fumarate [PMID 30465787]; raloxifene hydrochloride [PMID 14699072]; spironolactone [PMID 21641380]; sunitinib [PMID 31533062]; talinolol [PMID 21641380]; tetrahydropalmatine [PMID 34252480]; tunicamycin [PMID 29453283]; urethane [PMID 28818685]; valproic acid [PMID 29154799]; vorinostat [PMID 27188386]; zidovudine [PMID 24292225]; ziprasidone [PMID 30465787].
SLC22A5 is in a complex with RORA.